# IscR regulon

Organism: Teredinibacter turnerae T7901
Source: RegPrecise 3
Regulator type: Transcription factor
Regulation mode: activator (repressor)
Size: 11 genes in 3 operons
Method: comparative genomics reconstruction; positions are relative to the first gene's start codon

Regulated operons:
- erpA. Site: ATACTTGACTGAAACACTCGGGTAC at -86 (score 5.8). Genes: erpA (TERTU_3061): ErpA, essential respiratory protein A / probable iron binding protein from the HesB_IscA_SufA family.
- nfuA. Site: ATACCCAACTAAATTAGTAGGGTAT at -69 (score 5.8). Genes: nfuA (TERTU_2127): NfuA Fe-S protein maturation.
- iscR-iscS-sufB-sufC-sufD-sufS-sufA-sufT-sufE. Site: ATAGTTGACCGCATTACTCGGTTAT at -64 (score 6.1). Genes: iscR (TERTU_2649): Iron-sulfur cluster regulator IscR; iscS (TERTU_2648): Cysteine desulfurase (EC 2.8.1.7), IscS subfamily; sufB (TERTU_2647): Iron-sulfur cluster assembly protein SufB; sufC (TERTU_2646): Iron-sulfur cluster assembly ATPase protein SufC; sufD (TERTU_2645): Iron-sulfur cluster assembly protein SufD; sufS (TERTU_2644): Cysteine desulfurase (EC 2.8.1.7), SufS subfamily; sufA (TERTU_2643): Iron binding protein SufA for iron-sulfur cluster assembly; sufT (TERTU_2641): Iron sulfur cluster assembly protein SufT; sufE (TERTU_2640): Sulfur acceptor protein SufE for iron-sulfur cluster assembly.

Biological process: Iron-sulfur cluster biogenesis
Effector: Iron-sulfur cluster redox state
Regulator family: Rrf2
Regulator locus tag: TERTU_2649
Regulog: IscR - Oceanospirillales/Alteromonadales
